Organism: Pseudomonas aeruginosa PAO1
General function: Involved in methylenetetrahydrofolate reductase (NADPH) activity
Specific function: 5-methyltetrahydrofolate + NAD(P)(+) = 5,10- methylenetetrahydrofolate + NAD(P)H

Gene Ontology
Function: catalytic activity; methylenetetrahydrofolate reductase (NADPH) activity; oxidoreductase activity; oxidoreductase activity, acting on the CH-NH group of donors; oxidoreductase activity, acting on the CH-NH group of donors, NAD or NADP as acceptor
Process: cellular amino acid and derivative metabolic process; cellular amino acid metabolic process; cellular metabolic process; metabolic process; methionine biosynthetic process; methionine metabolic process; oxidation reduction; sulfur amino acid biosynthetic process; sulfur amino acid metabolic process

Protein: 5,10-methylenetetrahydrofolate reductase (metF, PA0430)